MNXR177093: RXN-8142.c

Reaction: (S)-reticuline = 1,2-dehydroreticuline
Not balanced or not checked.
Compounds:
- (S)-reticuline (MNXM1059; chebi:57873), C19H24NO4, charge 1, SMILES COC1=CC2=C(C=C1O)[C@H](CC1=CC(O)=C(OC)C=C1)[NH+](C)CC2
- 1,2-dehydroreticuline (MNXM3351; chebi:18363), C19H22NO4, charge 1, SMILES COC1=CC2=C(C=C1O)C(CC1=CC(O)=C(OC)C=C1)=[N+](C)CC2

The same reaction in each source database:
- ModelSEED rxn24652 (RXN-8142.c): (+)-Reticuline = 2 H+ + 1,2-Dehydroreticuline
- ModelSEED rxn24653 (RXN-8142.v): (+)-Reticuline = 2 H+ + 1,2-Dehydroreticuline
